A KEGG ortholog group

Functional classification
- KEGG Orthology (KO) > Brite Hierarchies > Protein families: genetic information processing > Chromosome and associated proteins
- Chromosome and associated proteins > Eukaryotic type > Histone modification proteins > HMT complexes > MLL3/MLL4 complex

This ortholog is PAX-interacting protein 1.
KEGG ortholog K14972
Symbol: PAXIP1, PTIP

Genes in model organisms
- Homo sapiens (human): PAXIP1
- Mus musculus (house mouse): Paxip1
- Drosophila melanogaster (fruit fly): Ptip
- Caenorhabditis elegans (nematode): pis-1
- Arabidopsis thaliana (thale cress): NRB4, AT2G10440
- Rattus norvegicus (rat): Paxip1
- Danio rerio (zebrafish): paxip1
- Oryza sativa japonica (Japanese rice): 4334990, 4346348

References
- Cho YW et al. PTIP associates with MLL3- and MLL4-containing histone H3 lysine 4 methyltransferase complex. J Biol Chem 282:20395-406 (2007) doi:10.1074/jbc.M701574200
- Jowsey PA et al. Human PTIP facilitates ATM-mediated activation of p53 and promotes cellular resistance to ionizing radiation. J Biol Chem 279:55562-9 (2004) doi:10.1074/jbc.M411021200
